# Azacitidine Drug Metabolism Action Pathway (SMP0143360, PW145028)

Organism: Homo sapiens
Category: Metabolite Pathway / Drug Action

## Compounds and other labels in the diagram
Azacitidine